nonylphenol
Rutilus rutilus, Comparative Toxicogenomics Database, MeSH C025256

Nonylphenol results in increased activity of protein:
- ESR1 (PMID 24689804)
